Pathway: thiamine diphosphate biosynthesis
Organism: Zea mays (Maize)

Class: Cofactor biosynthesis

Member: Bifunctional TENA2 protein, gene TENA2, UniProt B6TPF2, EC 3.5.1.-, 3.5.99.2
  4-amino-5-aminomethyl-2-methylpyrimidine + H2O = 4-amino-5-hydroxymethyl-2-methylpyrimidine + NH4(+) [RHEA:31799] PMID:25014715
  thiamine + H2O = 5-(2-hydroxyethyl)-4-methylthiazole + 4-amino-5-hydroxymethyl-2-methylpyrimidine + H(+) [RHEA:17509] PMID:25014715
  Function: Involved in thiamine salvage by hydrolyzing the thiamine breakdown product 4-amino-5-aminomethyl-2-methylpyrimidine (amino-HMP) to 4-amino-5-hydroxymethyl-2-methylpyrimidine (HMP) (PubMed:25014715). Has a high formylamino-HMP amidohydrolase activity (PubMed:25014715). No activity with other thiamine degradation products such as thiamine mono- or diphosphate, oxothiamine, oxythiamine, thiamine disulfide, desthiothiamine or thiochrome as substrates (PubMed:25014715). Does not display thiaminase II activity, as it is unable to hydrolyze thiamine (PubMed:25014715). Is able to carry out two successive steps in the salvage of thiamine breakdown product, whereas two separate enzymes are required in Bacillus species (Probable). May also serve a damage pre-emption function by hydrolyzing products that would otherwise do harm (Probable).
  Evidence for the pathway: curator inference

Sub-pathway: 4-methyl-5-(2-phosphoethyl)-thiazole from 5-(2-hydroxyethyl)-4-methylthiazole
Step 1 of 1: Hydroxyethylthiazole kinase, gene THIM, UniProt K7VCB9, EC 2.7.1.50
  5-(2-hydroxyethyl)-4-methylthiazole + ATP = 4-methyl-5-(2-phosphooxyethyl)-thiazole + ADP + H(+) [RHEA:24212] PMID:23816351
  Cofactors: Mg(2+)
  Function: Thiazole kinase involved in thiamine salvage pathway.
